Reaction: H2O + Malonyl-CoA <-> Coenzyme A + Malonate (SABIO-RK)
MetaNetX Reaction: MNXR127531
Rhea Reaction: 40219

Homo sapiens: Thiolester hydrolases (EC 3.1.2), ACOT13 (Q9NPJ3). Source: Crystal structure of human thioesterase superfamily member 2 (PMID 16934754).
  H2O + Malonyl-CoA => Malonate + Coenzyme A; tissue brain; rate law Michaelis-Menten; recombinant; pH 7.5, 25 °C; concentration(Malonyl-CoA) 8e-06 M, Km(Malonyl-CoA) 0.00028 ± 8e-05 M, kcat 0.066 ± 0.006 s^-1, kcat/Km(Malonyl-CoA) 240 M^-1 s^-1
Homo sapiens: acyl-CoA hydrolase (EC 3.1.2.20), ACOT13 (Q9NPJ3). Source: The mechanisms of human hotdog-fold thioesterase 2 (hTHEM2) substrate recognition and catalysis illuminated by a structure and function based analysis (PMID 19170545).
  Malonyl-CoA + H2O => Malonate + Coenzyme A; rate law Michaelis-Menten; recombinant; pH 7.5, 25 °C; Km(Malonyl-CoA) 0.00028 ± 8e-05 M, kcat 0.066 ± 0.006 s^-1, kcat/Km(Malonyl-CoA) 240 M^-1 s^-1
Mus musculus: Thiolester hydrolases (EC 3.1.2), Acot13 (Q9CQR4). Source: Thioesterase superfamily member 2 (Them2)/acyl-CoA thioesterase 13 (Acot13): a homotetrameric hotdog fold thioesterase with selectivity for long-chain fatty acyl-CoAs (PMID 19405909).
  H2O + Malonyl-CoA => Coenzyme A + Malonate; rate law Michaelis-Menten; recombinant; pH 7.5, 37 °C; concentration(Malonyl-CoA) 0 to 0.0001 M, kcat 0.014 s^-1, kcat/Km(Malonyl-CoA) 100 M^-1 s^-1, Km(Malonyl-CoA) 0.0001423 M, Vmax 2.333e-07 mol s^-1 g^-1
Penicillium brevicompactum: Carboxylic ester hydrolases (EC 3.1.1), mpaH' (A0A0B5LB55). Source: Compartmentalized biosynthesis of mycophenolic acid (PMID 31209052).
  H2O + Malonyl-CoA => Coenzyme A + Malonate
Rattus norvegicus: (S)-methylmalonyl-CoA hydrolase (EC 3.1.2.17). Source: Recognition, isolation, and characterization of rat liver D-methylmalonyl coenzyme A hydrolase (PMID 6885824).
  H2O + Malonyl-CoA => Malonate + Coenzyme A; tissue liver; rate law Michaelis-Menten; pH 7, 30 °C; concentration(Malonyl-CoA) 8.6e-05 to 0.0022 M, Km(Malonyl-CoA) 0.0007 M, kcat 5.333 s^-1